# MerR - Comamonadaceae

Organism: Comamonadaceae
Source: RegPrecise 3
Regulator type: Transcription factor
Regulation mode: activator
Genomes: Acidovorax sp. JS42 (5 genes); Polaromonas sp. JS666 (8 genes); Delftia acidovorans SPH-1 (3 genes); Comamonas testosteroni KF-1 (6 genes); Methylibium petroleiphilum PM1 (2 genes)
Most common sites: ACTCCGTAGTTGACTACGGAAG, ACTCCGTACTTAACTACGGAAG, ACTCCGTACTTAAGTACGGAAG, ACTCCGTACATTACTACGGAAA, ACTCCGTACATAACTACGGAAG, ACTCCGTACTCAGGTACGTACC

Regulated gene orthologs, most conserved first:
- merT (Mercury uptake inner membane protein): 5 of 5 genomes (Ajs_1475, Bpro_4797, Daci_0485, CtesDRAFT_1787, Mpe_A1662)
- merP (Periplasmic mercury (+2) binding protein): 5 of 5 genomes (Ajs_1476, Bpro_4796, Daci_0484, CtesDRAFT_1786, Mpe_A1663)
- merA (Mercuric ion reductase (EC 1.16.1.1)): 4 of 5 genomes (Ajs_1298, Bpro_2228, Daci_0483, CtesDRAFT_1784)
- merC (Mercury uptake inner membane protein): 2 of 5 genomes (Bpro_2229, CtesDRAFT_1785)
- merD (Mercuric resistance operon coregulator): 2 of 5 genomes (Bpro_2227, CtesDRAFT_1783)
- merE (Putative mercury resistance protein): 2 of 5 genomes (Bpro_2226, CtesDRAFT_1782)

Biological process: Mercury resistance
Effector: Mercury ion, (Hg2+)
Regulator family: MerR
